# CLDN3
Organism: Homo sapiens
Protein name: Claudin-3

Ligands in cell-cell communication lists:
CLDN2 (Claudin-2): listed by CellCall (via LIANA), Cellinker (via LIANA), NicheNet v2
CLDN1 (Claudin-1): listed by CellCall (via LIANA)
CLDN3 (Claudin-3): listed by CellChatDB v2; CLDN signalling; cell-cell contact; PMID 31942240
CLDN5 (Claudin-5): listed by CellCall (via LIANA)
TJP1 (Tight junction protein 1): listed by Cellinker (via LIANA)
TJP2 (Tight junction protein 2): listed by Cellinker (via LIANA)
TJP3 (Tight junction protein ZO-3): listed by Cellinker (via LIANA)